Pathway figure: Schematic view of cell death signaling induced by 5’-ppp-RNA, cytosolic dsRNA, and extracellular dsRNA
Paper: PKR and TLR3 trigger distinct signals that coordinate the induction of antiviral apoptosis. Wenjie Zuo, et al. Cell Death Dis. 2022 Aug;13(8):707. PMC9378677, F8
Text mining of the figure suggests these Homo sapiens genes: IRF3, CASP9, CASP8, TLR3, FADD
Text mining of the figure suggests these Mus musculus genes: Casp9, Casp8, Tlr3, Fadd

Caption: a Cytosolic short 5’-ppp-dsRNA is sensed by RIG-I and activates signaling, leading to the induction of IFN-I and limited apoptosis with slow kinetics. This apoptosis is dependent on genes regulated by IRF-3 and IFN-I. b Cytosolic dsRNA introduced by the injection or transfection activates TLR3 through endosomal entrapment as above. In contrast to endosomal dsRNA, cytosolic dsRNA activates PKR, which results in the induction of SG and translational shutdown, leading to the downregulation of cFLIP and apoptosis through the activation of caspase 8. In addition, PKR was reported to promote the mitochondrial pathway in order to activate caspase 9; therefore, robust apoptosis was induced via caspases 8/9. c Extracellular dsRNA is incorporated by endocytosis and sensed by TLR3. TLR3 signals TRIF and activates signaling, leading to the induction of IFN-I and the expression of cFLIP in order to negatively regulate caspase 8. The TLR3 signaling complex also recruits FADD to activate DISC containing caspase 8; however, due to the effects of cFLIP, apoptosis is suppressed. When cells are treated with extracellular dsRNA and CHX, caspase 8 promotes apoptosis because of the downregulation of cFLIP.
